Data on one enzyme class from the literature (BRENDA) (part 3 of 3)

Tonooka, A.; Komatsu, T.; Tanaka, S.; Sakamoto, H.; Satomura, T.; Suye, S.I. A L-proline/O2 biofuel cell using L-proline dehydrogenase (LPDH) from Aeropyrum pernix (2018), Mol. Biol. Rep., 45, 1821-1825 .
Organisms: Aeropyrum pernix, Aeropyrum pernix DSM 11879
Substrates and products: L-proline + oxidized dichlorophenolindophenol -> 1-pyrroline-5-carboxylate + reduced dichlorophenolindophenol [Aeropyrum pernix, Aeropyrum pernix DSM 11879]; L-proline + oxidized ferrocenecarboxylic acid -> 1-pyrroline-5-carboxylate + reduced ferrocenecarboxylic acid [Aeropyrum pernix, Aeropyrum pernix DSM 11879]
Application: analysis (construction of a L-proline/O2 biofuel cell. On the anode, the electrocatalytic oxidation of L-proline by L-proline dehydrogenase is observed in the presence of ferrocenecarboxylic acid as mediator. On the cathode, electrocatalytic oxygen reduction is detected. The final biofuel cell using these electrodes achieves a current density of 6.00 microA/cm2) [Aeropyrum pernix]

Enzyme: EC 1.5.99.B2: proline dehydrogenase (acceptor).
Tonooka 2018, Protein: APE_1267.1 (Q9YCJ0) [Aeropyrum pernix, Aeropyrum pernix DSM 11879]
Tonooka 2018, Names used: APE_1267.1 [Aeropyrum pernix]; LPDH [Aeropyrum pernix]